An enzyme

This enzyme is Transferred to 1.14.14.1.
EC 1.14.1.1
Class: Oxidoreductases > Acting on paired donors, with incorporation or reduction of molecular oxygen > With NADH or NADPH as one donor (deleted sub-subclass)

## Comment
Transferred entry: now EC 1.14.14.1, unspecific monooxygenase

## History
EC 1.14.1.1 created 1961 as EC 1.99.1.1, transferred 1965 to EC 1.14.14.1, deleted 1972
